mTOR-signaling complex (mTOR/FRAP1, RAPTOR)

Organism: Homo sapiens

Subunits:
Serine/threonine-protein kinase mTOR (MTOR, UniProt P42345), EC 2.7.11.1. Kinase subunit of both mTORC1 and mTORC2, which regulate cell growth and survival in response to nutrient and hormonal signals. mTORC1 is activated in response to growth factors or amino-acids. Amino-acid-signaling to mTORC1 is mediated by Rag GTPases, which cause amino-acid-induced relocalization of mTOR within the endomembrane system. Growth factor-stimulated mTORC1 activation involves AKT1-mediated phosphorylation of TSC1-TSC2, which leads to the activation of the RHEB GTPase that potently activates the protein kinase activity of mTORC1. Activated mTORC1 up-regulates protein synthesis by phosphorylating key regulators of mRNA translation and ribosome synthesis. mTORC1 phosphorylates EIF4EBP1 and releases it from inhibiting the elongation initiation factor 4E (eiF4E). mTORC1 phosphorylates and activates S6K1 at 'Thr-421', which then promotes protein synthesis by phosphorylating PDCD4 and targeting it for degradation. mTORC2 is also activated by growth factors, but seems to be nutrient- insensitive. mTORC2 seems to function upstream of Rho GTPases to regulate the actin cytoskeleton, probably by activating one or more Rho-type guanine nucleotide exchange factors. mTORC2 promotes the serum-induced formation of stress-fibers or F-actin. mTORC2 plays a critical role in AKT1 'Ser-473' phosphorylation, which may facilitate the phosphorylation of the activation loop of AKT1 on 'Thr-308' by PDK1 which is a prerequisite for full activation. mTORC2 regulates the phosphorylation of SGK1 at 'Ser-422'. mTORC2 also modulates the phosphorylation of PRKCA on 'Ser-657'
Regulatory-associated protein of mTOR (RPTOR, UniProt Q8N122). Involved in the control of the mammalian target of rapamycin complex 1 (mTORC1) activity which regulates cell growth and survival, and autophagy in response to nutrient and hormonal signals; functions as a scaffold for recruiting mTORC1 substrates. mTORC1 is activated in response to growth factors or amino acids. Growth factor-stimulated mTORC1 activation involves a AKT1-mediated phosphorylation of TSC1-TSC2, which leads to the activation of the RHEB GTPase that potently activates the protein kinase activity of mTORC1. Amino acid-signaling to mTORC1 requires its relocalization to the lysosomes mediated by the Ragulator complex and the Rag GTPases. Activated mTORC1 up-regulates protein synthesis by phosphorylating key regulators of mRNA translation and ribosome synthesis. mTORC1 phosphorylates EIF4EBP1 and releases it from inhibiting the elongation initiation factor 4E (eiF4E). mTORC1 phosphorylates and activates S6K1 at 'Thr-389', which then promotes protein synthesis by phosphorylating PDCD4 and targeting it for degradation. Involved in ciliogenesis.